Duloxetine Hydrochloride
Rattus norvegicus, Comparative Toxicogenomics Database, MeSH D000068736

Interactions in context:
- Duloxetine Hydrochloride inhibits the reaction [Indomethacin results in decreased phosphorylation of AKT1 protein] (PMID 38701902)
- Duloxetine Hydrochloride inhibits the reaction [Indomethacin results in increased expression of CD48 protein] (PMID 38701902)
- CYP1A2 protein results in increased activity of and results in increased glutathionylation of Duloxetine Hydrochloride (PMID 20669986)
- [furafylline results in decreased activity of CYP1A2 protein] which results in decreased glutathionylation of Duloxetine Hydrochloride (PMID 20669986)
- CYP2D6 protein results in increased activity of and results in increased glutathionylation of Duloxetine Hydrochloride (PMID 20669986)
- [Quinidine results in decreased activity of CYP2D6 protein] which results in decreased glutathionylation of Duloxetine Hydrochloride (PMID 20669986)
- Duloxetine Hydrochloride inhibits the reaction [Indomethacin results in increased expression of IL1A protein] (PMID 38701902)
- Duloxetine Hydrochloride inhibits the reaction [Indomethacin results in decreased expression of VEGFA protein] (PMID 38701902)

Effects on cell and tissue processes:
- Duloxetine Hydrochloride results in increased positive regulation of cell death, in Pituitary Gland, Cell Line, Tumor (PMID 31566444)
